PRR16
Organism: Homo sapiens
Identifier: Q569H4
Protein name: Protein Largen

Regulation collected from pathway and interaction resources:
- AR (Androgen receptor) regulates transcription of PRR16 [HTRIdb; PMID 20610535]
- Binding partners, no direction known: ABI2 [HuRI, IntAct; PMID 25416956, 29892012]

Intercellular roles and location: intracellular